Regulon: RbsR2 regulon
Organism: Rhizobium leguminosarum bv. viciae 3841
Source: RegPrecise 3
Regulator type: Transcription factor
Regulation mode: repressor
Size: 9 genes in 1 operons
Method: comparative genomics reconstruction; positions are relative to the first gene's start codon
Biological process: Ribose utilization
Effector: Ribose
Regulator family: LacI
Regulator locus tag: pRL90226
Regulog: RbsR2 - Rhizobiales

Regulated operons:
Operon rbsR2-rbsA-rbsB-rbsC-COG1735-COG5426-SSF51366-tenA-rbsK
  Sites: CTTGTAAAGCGCTTTACTAA at -44 (score 6.2); TTACTAAACCGCTTTACAAT at -31 (score 6)
  rbsR2 (pRL90226): Transcriptional repressor of ribose utilization, LacI family
  rbsA (pRL90225): Ribose ABC transporter, periplasmic ribose-binding protein rbsA
  rbsB (pRL90224): Ribose ABC transporter, ATP-binding protein rbsB
  rbsC (pRL90223): Ribose ABC transporter, inner membrane protein rbsC
  COG1735 (pRL90222): phosphotriesterase-like protein
  COG5426 (pRL90221): Uncharacterized membrane protein
  SSF51366 (pRL90220): Ribulose-phosphate binding barrel
  tenA (pRL90219): Thiaminase II (EC 3.5.99.2)
  rbsK (pRL90218): Ribokinase (EC 2.7.1.15)
